UDP-glucose-hexose-1-phosphate uridylyltransferase (EC 2.7.7.12): catalytic mechanism

Nucleotidyltransferases catalyse the covalent modification of a variety of biological molecules. These reactions are crucial for the synthesis of coenzymes, cyclic nucleotides, polynucleotides, and nucleotide sugars. These reactions involve substitutions at the R -phosphorus of a nucleotidyl donor substrate and result in displacement of a phosphoryl ester or pyrophosphate. Substrates for such reactions may include nucleoside di- or triphosphates, as well as nucleotide sugars, such as UDP-Glc. Galactose-1-phosphate uridylyltransferase (hexose-1-phosphate uridylyltransferase) catalyses the exchange of the UMP moiety between the hexose 1-phosphates of Glc and Gal and their corresponding UDP-sugar. The enzyme is distinct among nucleotidyl transferases that use phosphates as acceptor groups in that it is the only one that does not utilise nucleoside di- or triphosphates as the nucleotidyl donor substrate. The reaction is part of the Leloir pathway of galactose metabolism required for the normal equilibration of UDP-hexoses among most organisms. Deficiencies in uridylyltransferase activity culminate in the metabolic disease galactosemia, which occurs as an autosomal recessive trait.
Reference protein: Galactose-1-phosphate uridylyltransferase, galT (P09148) of Escherichia coli (strain K12)
Reaction: alpha-D-galactose 1-phosphate(2-) (CHEBI:58336) + UDP-alpha-D-glucose(2-) (CHEBI:58885) => alpha-D-glucose 1-phosphate(2-) (CHEBI:58601) + UDP-alpha-D-galactose(2-) (CHEBI:66914)

Mechanism proposal 1 (rating 3 of 3): His166 in the active site of the the enzyme in Escherichia coli attacks the alpha-phosphorus of UDP--Glc, displaces Glc-1-P, and forms the high energy covalent uridylyl-enzyme (UMP-enzyme) intermediate, which then reacts with Gal-1-P to produce UDP-Gal.
Step 1. His166 initiates a nucleophilic attack on the alpha-phosphate of the UDP-glucose substrate in a substitution reaction, eliminating glucose phosphate.
Step 2. Galactose phosphate initiates a nucleophilic attack on the alpha-phosphate of the covalently bound UDP in a substitution reaction, eliminating His166.
Chemical components: enzyme-substrate complex formation, intermediate terminated, overall product formed, bimolecular nucleophilic substitution, enzyme-substrate complex cleavage, overall reactant used, intermediate formation, native state of enzyme regenerated
References: Roles of Two Conserved Amino Acid Residues in the Active Site of Galactose-1-Phosphate Uridylyltransferase: An Essential Serine and a Nonessential Cysteine† (PMID:10820011); The Structure of Nucleotidylated Histidine-166 of Galactose-1-phosphate Uridylyltransferase Provides Insight into Phosphoryl Group Transfer†,‡ (PMID:8794735); Significance of Metal Ions in Galactose-1-Phosphate Uridylyltransferase: An Essential Structural Zinc and a Nonessential Structural Iron† (PMID:10529216); Structural Analysis of the H166G Site-Directed Mutant of Galactose-1-phosphate Uridylyltransferase Complexed with either UDP-glucose or UDP-galactose: Detailed Description of the Nucleotide Sugar Binding Site†,‡ (PMID:9063869); doi:10.1016/s0076-6879(02)54010-6; Hint, Fhit, and GalT: function, structure, evolution, and mechanism of three branches of the histidine triad superfamily of nucleotide hydrolases and transferases. (PMID:12119013); The structural and molecular biology of type I galactosemia: Enzymology of galactose 1-phosphate uridylyltransferase (PMID:21793161)

Catalytic residues:
- His164 (His164 in PDB 1hxq chain A, CATH 3.30.428.10), main-C: activator
- Cys52 (Cys52 in PDB 1hxq chain A, CATH 3.30.428.10): metal ligand
- Cys55 (Cys55 in PDB 1hxq chain A, CATH 3.30.428.10): metal ligand
- Asn153 (Asn153 in PDB 1hxq chain A, CATH 3.30.428.10): activator, hydrogen bond donor
- Ser161 (Ser161 in PDB 1hxq chain A, CATH 3.30.428.10): electrostatic stabiliser, hydrogen bond donor, steric role
- His166 (His166 in PDB 1hxq chain A, CATH 3.30.428.10): hydrogen bond donor, nucleofuge, nucleophile
- Gln168 (Gln168 in PDB 1hxq chain A, CATH 3.30.428.10): electrostatic stabiliser, hydrogen bond donor
- His164 (His164 in PDB 1hxq chain A, CATH 3.30.428.10): hydrogen bond acceptor, metal ligand, steric role
- His115 (His115 in PDB 1hxq chain A, CATH 3.30.428.10): metal ligand
- His166 (His166 in PDB 1hxq chain A, CATH 3.30.428.10), main-C: activator
